Relations of Homo sapiens DNAJC9-AS1 in Comparative Toxicogenomics Database, through Pathway Commons

DNAJC9-AS1 is affected by acrolein [PMID 32699268]; alpha-pinene [PMID 32699268]; ozone [PMID 32699268]; volatile organic compound [PMID 32699268].